Type: peptide

Targets:
1. Kv11.1 [KCNH2] (channel blocker; pKd 8.3; human; PMID 16497878)
2. Kv11.1 [Kcnh2] (channel blocker; pKd 8.2; rat; PMID 16497878)
3. Kv11.2 [KCNH6] (gating inhibitor, inhibition; pKd 6.7; human; PMID 6497878)
4. Kv11.2 [Kcnh6] (gating inhibitor; pKd 8.5; rat; PMID 9390998)
5. Kv11.3 [Kcnh7] (channel blocker, pore blocker; pKd 8.4; rat; PMID 17097705)

Ligand: ErgTx-1